ME1 (Homo sapiens): relations recorded in HumanCyc
The pairs below are inferred automatically from reactions and complexes. Any citations are for those, not for the pair itself.

ME1 catalyses a step that follows the step catalysed by CLYBL [PMID 24334609]; FH [PMID 409634, 1993674, 16774737, 17111171, 17111172]; MDH1 [PMID 1935931, 1993674, 2775751, 3052244, 6625603, 7757881 and 10 more]; MDH2 [PMID 1993674, 9933076, 15565635, 20167786].
ME1 catalyses a step that precedes the step catalysed by AGXT [PMID 6783036]; AGXT2; GPT [PMID 1931970, 1935931, 1993674, 7757881, 9119391, 11863375 and 4 more]; GPT2 [PMID 1993674, 11863375]; LDHA [PMID 1935931, 1993674, 1996957, 2440048, 3435492, 7757881 and 12 more]; LDHAL6A [PMID 1935931, 1993674, 1996957, 2440048, 3435492, 7757881 and 10 more]; LDHAL6B [PMID 1993674, 2440048, 11377399, 15240094]; LDHB [PMID 1935931, 1993674, 1996957, 2440048, 3435492, 7757881 and 10 more]; LDHC [PMID 1935931, 1996957, 2440048, 3435492, 7757881, 11276087 and 8 more]; TYW1; VDAC1 [PMID 1935931, 7757881, 8726225, 14596586, 21156174, 23233904 and 6 more]; VDAC2; VDAC3.
ME1 controls consumption of (S)-malate(2-) [PMID 1935931, 1993674, 7757881, 14596586, 23284632, 24998673 and 1 more].
ME1 controls production of pyruvate [PMID 1935931, 1993674, 7757881, 14596586, 23284632, 24998673 and 1 more].